tnf receptor
Organism: Homo sapiens
Source: CellPhoneDB, functional category of intercellular communication
Parent category: receptor

Members (22):
CD40, FAS, LTBR, NGFR, TNFRSF10A, TNFRSF10B, TNFRSF10C, TNFRSF10D, TNFRSF11A, TNFRSF12A, TNFRSF13B, TNFRSF13C, TNFRSF14, TNFRSF17, TNFRSF18, TNFRSF1A, TNFRSF1B, TNFRSF21, TNFRSF25, TNFRSF4, TNFRSF8, TNFRSF9